MNXR123391: reaction in the MetaNetX namespace

Reaction: 2-cyano-4-nitrophenol = 5-nitro benzisoxazole
Mass and charge balanced.
Compounds:
- 2-cyano-4-nitrophenol (MNXM148661; metacycM:CPD-17753), C7H4N2O3, charge 0, SMILES N#CC1=C(O)C=CC([N+](=O)[O-])=C1
- 5-nitro benzisoxazole (MNXM148675; metacycM:CPD-17752), C7H4N2O3, charge 0, SMILES O=[N+]([O-])C1=CC=C2ON=CC2=C1

The same reaction in each source database:
- MetaCyc RXN0-7143: 5-nitro benzisoxazole => 2-cyano-4-nitrophenol
- ModelSEED rxn48213: 5-nitro benzisoxazole = H+ + 2-cyano-4-nitrophenol
